# chlorobenzene dihydrodiol dehydrogenase
EC 1.3.1.119
Class: Oxidoreductases > Acting on the CH-CH group of donors > With NAD+ or NADP+ as acceptor
Systematic name: (1R,2R)-3-chlorocyclohexa-3,5-diene-1,2-diol:NAD+ oxidoreductase
Also called: tecB (gene name)

## Reaction
- (1R,2R)-3-chlorocyclohexa-3,5-diene-1,2-diol + NAD+ = 3-chlorocatechol + NADH + H+

## Reactions in KEGG
- 3,6-Dichloro-cis-1,2-dihydroxycyclohexa-3,5-diene + NAD+ <=> 3,6-Dichlorocatechol + NADH + H+ (R05397)
- 3,4,6-Trichloro-cis-1,2-dihydroxycyclohexa-3,5-diene + NAD+ <=> 3,4,6-Trichlorocatechol + NADH + H+ (R06832)
- 3-Chloro-cis-1,2-dihydroxycyclohexa-3,5-diene + NAD+ <=> 3-Chlorocatechol + NADH + H+ (R06857)

## Substrates
- (1R,2R)-3-chlorocyclohexa-3,5-diene-1,2-diol; NAD+

## Products
- 3-chlorocatechol; NADH; H+

## Pathways
- Chlorocyclohexane and chlorobenzene degradation (map00361)
- Metabolic pathways (map01100)

## Comment
- This bacterial enzyme can transform various dihydrodiols of chlorobenzenes into the respective catechols, including the dihydrodiols of mono-, di-, tri-, and tetra-chlorinated benzenes. It also accepts the dihydrodiols of various chlorotoluenes. Substrates for the enzyme are generated by the broad spectrum EC 1.14.12.26, chlorobenzene dioxygenase.

## Orthologs
- cis-1,2-dihydrobenzene-1,2-diol/chlorobenzene dihydrodiol dehydrogenase (todD, tcbB, K16269)

## History
- EC 1.3.1.119 created 2018

## References
- Spiess E and Gorisch H. Purification and characterization of chlorobenzene cis-dihydrodiol dehydrogenase  from Xanthobacter flavus 14p1. Arch Microbiol 165:201-5 (1996) PMID:8599538
- Pollmann K et al. Transformation of chlorinated benzenes and toluenes by Ralstonia sp. strain PS12  tecA (tetrachlorobenzene dioxygenase) and tecB (chlorobenzene dihydrodiol dehydrogenase) gene products. Appl Environ Microbiol 67:4057-63 (2001) PMID:11526005
- Pollmann K et al. Chloromethylmuconolactones as critical metabolites in the degradation of chloromethylcatechols: recalcitrance of 2-chlorotoluene. J Bacteriol 187:2332-40 (2005) PMID:15774876
